iCN718: Phenylalanine, tyrosine and tryptophan biosynthesis
Organism: Acinetobacter baumannii AYE
25 reactions and 27 genes.

reaction | equation | compartment | EC | gene rule | PMID
3-deoxy-D-arabino-heptulosonate 7-phosphate synthetase | D-Erythrose 4-phosphate + H2O + Phosphoenolpyruvate => 2-Dehydro-3-deoxy-D-arabino-heptonate 7-phosphate + Phosphate | cytosol | 2.5.1.54 | ABAYE_RS08615 or ABAYE_RS10175 | -
3-dehydroquinate synthase | 2-Dehydro-3-deoxy-D-arabino-heptonate 7-phosphate => 3-Dehydroquinate + Phosphate | cytosol | 4.2.3.4 | ABAYE_RS02015 | -
3-dehydroquinate dehydratase, irreversible | 3-Dehydroquinate <=> 3-Dehydroshikimate + H2O | cytosol | 4.2.1.10 | ABAYE_RS08045 or ABAYE_RS08735 | -
Shikimate dehydrogenase | 3-Dehydroshikimate + H+ + NADPH => NADP+ + Shikimate | cytosol | 1.1.1.25, 1.1.1.282 | ABAYE_RS02405 | -
Shikimate kinase | ATP C10H12N5O13P3 + Shikimate => ADP C10H12N5O10P2 + H+ + Shikimate 5-phosphate | cytosol | 2.7.1.71 | ABAYE_RS02010 | -
3-phosphoshikimate 1-carboxyvinyltransferase | Phosphoenolpyruvate + Shikimate 5-phosphate => 5-O-(1-Carboxyvinyl)-3-phosphoshikimate + Phosphate | cytosol | 2.5.1.19 | ABAYE_RS06470 | -
Chorismate synthase | 5-O-(1-Carboxyvinyl)-3-phosphoshikimate => Chorismate + Phosphate | cytosol | 4.2.3.5 | ABAYE_RS10010 | -
Anthranilate synthase | Chorismate + L-Glutamine => Anthranilate + L-Glutamate + H+ + Pyruvate | cytosol | 4.1.3.27 | ABAYE_RS06050 or ABAYE_RS17400 | -
Anthranilate phosphoribosyltransferase | Anthranilate + 5-Phospho-alpha-D-ribose 1-diphosphate => Diphosphate + N-(5-Phospho-D-ribosyl)anthranilate | cytosol | 2.4.2.18 | ABAYE_RS06035 | -
Phosphoribosylanthranilate isomerase (irreversible) | N-(5-Phospho-D-ribosyl)anthranilate => 1-(2-Carboxyphenylamino)-1-deoxy-D-ribulose 5-phosphate | cytosol | 5.3.1.24 | ABAYE_RS03580 | -
Indole-3-glycerol-phosphate synthase | 1-(2-Carboxyphenylamino)-1-deoxy-D-ribulose 5-phosphate + H+ => C'-(3-Indolyl)-glycerol 3-phosphate + CO2 + H2O | cytosol | 4.1.1.48 | ABAYE_RS06030 | -
Tryptophan synthase (indoleglycerol phosphate) | C'-(3-Indolyl)-glycerol 3-phosphate + L-Serine => Glyceraldehyde 3-phosphate + H2O + L-Tryptophan | cytosol | 4.2.1.20 | ABAYE_RS03585 or ABAYE_RS03610 or ABAYE_RS10020 | -
Tryptophan synthase (indoleglycerol phosphate) | C'-(3-Indolyl)-glycerol 3-phosphate <=> Glyceraldehyde 3-phosphate + Indole | cytosol | 4.1.2.8, 4.2.1.20 | ABAYE_RS03610 | -
Tryptophan synthase (indole) | Indole + L-Serine => H2O + L-Tryptophan | cytosol | 4.2.1.122, 4.2.1.20 | ABAYE_RS03585 or ABAYE_RS10020 | -
Tyrosine transaminase  irreversible | 3-(4-Hydroxyphenyl)pyruvate + L-Glutamate => 2-Oxoglutarate + L-Tyrosine | cytosol | 2.6.1.57, 2.6.1.5, 2.6.1.9, 2.6.1.1 | ABAYE_RS05270 or ABAYE_RS15590 or ABAYE_RS18830 | -
Tyrosyl-tRNA synthetase | ATP C10H12N5O13P3 + TRNA(Tyr) + L-Tyrosine => AMP C10H12N5O7P + Diphosphate + L-Tyrosyl-tRNA(Tyr) | cytosol | 6.1.1.1 | ABAYE_RS00620 | -
Chorismate mutase | Chorismate <=> Prephenate | cytosol | 5.4.99.5 | ABAYE_RS06465 or ABAYE_RS07770 | -
Prephenate dehydrogenase | NAD+ + Prephenate => 3-(4-Hydroxyphenyl)pyruvate + CO2 + NADH | cytosol | 1.3.1.12 | ABAYE_RS06470 | -
Prephenate dehydratase | H+ + Prephenate => CO2 + H2O + Phenylpyruvate | cytosol | 4.2.1.91, 4.2.1.51 | ABAYE_RS06465 | -
Anthranilate synthase 2 | Chorismate + Ammonium => Anthranilate + H2O + H+ + Pyruvate | cytosol | 4.1.3.27 | ABAYE_RS06050 or ABAYE_RS17400 | -
QSDH | Pyrroloquinoline-quinone + Shikimate <=> 3-Dehydroshikimate + 2 H+ + Reduced pyrroloquinoline-quinone | cytosol | - | ABAYE_RS08750 | -
Q3DHS | 3-Dehydroshikimate <=> 3,4-Dihydroxybenzoate | cytosol | - | ABAYE_RS08740 | -
Quinate dehydrogenase  pyrroloquinoline quinone | Pyrroloquinoline-quinone + Quinate <=> 3-Dehydroquinate + Reduced pyrroloquinoline-quinone | cytosol | 1.1.99.25, 1.1.5.8 | ABAYE_RS08750 | -
L-Arogenate hydro-lyase | L-Arogenate => CO2 + H2O + L-Phenylalanine | cytosol | 4.2.1.91, 4.2.1.51 | ABAYE_RS06465 | -
Phenylalanyl-tRNA synthetase | ATP C10H12N5O13P3 + L-Phenylalanine + TRNA(Phe) => AMP C10H12N5O7P + L-Phenylalanyl-tRNA(Phe) + Diphosphate | cytosol | 6.1.1.20 | ABAYE_RS15755 and ABAYE_RS15760 | -

Genes: ABAYE_RS02015, ABAYE_RS08615, ABAYE_RS10175, ABAYE_RS02405, ABAYE_RS08045, ABAYE_RS08735, ABAYE_RS02010, ABAYE_RS06470, ABAYE_RS10010, ABAYE_RS06035, ABAYE_RS06050, ABAYE_RS17400, ABAYE_RS03580, ABAYE_RS06030, ABAYE_RS03585, ABAYE_RS03610, ABAYE_RS10020, ABAYE_RS00620, ABAYE_RS06465, ABAYE_RS07770, ABAYE_RS15755, ABAYE_RS15760, ABAYE_RS08750, ABAYE_RS05270, ABAYE_RS15590, ABAYE_RS18830, ABAYE_RS08740